MC3 receptor
Class: G protein-coupled receptor
Family: Melanocortin receptors
Genes: human MC3R; mouse Mc3r; rat Mc3r

Ligands:
Endogenous: α-MSH [POMC|Pomc|Pomc] (agonist, full agonist; pKi 8.0-8.4; human; PMID 10358030, 10493100)
Endogenous: γ-MSH [POMC|Pomc|Pomc] (agonist, full agonist; pKd 8.5; human; PMID 10358030)
Endogenous: agouti [a] (antagonist, inverse agonist; pIC50 6.7; mouse; PMID 9454589)
Endogenous: agouti-related protein [AGRP] (antagonist, inverse agonist; pIC50 7.7; human; PMID 9819197)
Approved drug: ACTH [POMC] (agonist; pKi 7.1; human; PMID 7774675)
Approved drug: afamelanotide (agonist, full agonist; pKi 8.9; human; PMID 10493100)
Approved drug: bremelanotide (agonist; pKi 7.3; human; PMID 22335602)
Approved drug: setmelanotide (agonist; pKi 8.0; human; PMID 19646498)
AP1189 (agonist, biased agonist; pKd 6.4; human)
MT-II (agonist, full agonist; pKi 8.3; human; PMID 10493100)
[125I]NDP-MSH (agonist, full agonist; pKd 9.7; human; PMID 15840392)
[D-Trp8]γ-MSH (agonist, full agonist, selective; pIC50 8.2; human; PMID 11150170)
HS014 (antagonist; pKd 7.3; human; PMID 10657491)
HS024 (antagonist; pKd 8.3; human; PMID 9832440)
PG-106 (antagonist; pIC50 6.7; human; PMID 17482720)
PG-901 (antagonist; pIC50 9.7; human; PMID 12431055)
SHU9119 (antagonist; pKi 9.1; rat; PMID 10493100)
SHU9119 (antagonist; pKi 8.9-9.1; human; PMID 12007532, 10657491, 7658432)
[125I]SHU9119 (antagonist; human; PMID 12604699)

Rank order of potency: γ-MSH, β-MSH > ACTH, α-MSH (Human)
Rank order of potency: γ-MSH, β-MSH > ACTH, α-MSH (Mouse)
Rank order of potency: γ-MSH, β-MSH > ACTH, α-MSH (Rat)